MNXR201056: reaction in the MetaNetX namespace

Reaction: a fatty acyl-CoA (MNXM1371183) + a 1,3-diacylglycerol (MNXM728235) = CoA (MNXM727276) + a triacylglycerol (MNXM732992)
Not balanced or not checked.

The same reaction in each source database:
- Rhea 68152: a 1,3-diacylglycerol + a fatty acyl-CoA = a triacylglycerol + CoA
